Transcriptomic and Metabolic Network Analysis of Metabolic Reprogramming and IGF-1 Modulation in SCA3 Transgenic Mice
Transcriptomic and Metabolic Network Analysis of Metabolic Reprogramming and IGF-1 Modulation in SCA3 Transgenic Mice. Yu-Te Lin, et al. Int J Mol Sci. 2021 Aug;22(15):7974. PMC8348158, F8

Summary of the IGF-1 and GH regulatory pathway downstream effects on brain metabolism and energetics. IGF-1 activates the PI3K pathway and AMPK and affects Akt1 pathways through mTORC and PDK1. Then pathways including cellular metabolism, mitochondrial function, and apoptosis are further regulated. Red: increase by IGF, green: decrease by IGF. The upper box shows the fold change for 84Q/15Q, and the lower box shows the fold change for 84Q+IGF-1/84Q.

Candidate Homo sapiens genes, from OCR of the figure and alias matching: IGF1, RHEB, GP6, NDUFA1, IGF1R, GHR, JAK2, AKT1, PDK1
Candidate Mus musculus genes, from OCR of the figure and alias matching: Gf1, Igf1, Rheb, Gp6, Ndufa1, Igf1r, Gh, Ghr, Jak2, Akt1, Pdk1, fa
